Reaction: 1,2-Diacyl-sn-glycerol(18:2(9Z,12Z)/20:5(5Z,8Z,11Z,14Z,17Z)) (MNXM1091559) + Phosphatidylethanolamine(20:5(5Z,8Z,11Z,14Z,17Z)/18:3(6Z,9Z,12Z)) (MNXM1093906) = 1-20:5(5Z,8Z,11Z,14Z,17Z)-2-lysophosphatidylethanolamine (MNXM1091657) + Triacylglycerol (18:2(9Z,12Z)/20:5(5Z,8Z,11Z,14Z,17Z)/18:3(6Z,9Z,12Z)) (MNXM1094224)
Not balanced or not checked.
Compounds:
- 1,2-Diacyl-sn-glycerol(18:2(9Z,12Z)/20:5(5Z,8Z,11Z,14Z,17Z)) (MNXM1091559; biggM:12dgr182n6205n3)
- Phosphatidylethanolamine(20:5(5Z,8Z,11Z,14Z,17Z)/18:3(6Z,9Z,12Z)) (MNXM1093906; biggM:pe205n3183n6)
- 1-20:5(5Z,8Z,11Z,14Z,17Z)-2-lysophosphatidylethanolamine (MNXM1091657; biggM:1agpe205)
- Triacylglycerol (18:2(9Z,12Z)/20:5(5Z,8Z,11Z,14Z,17Z)/18:3(6Z,9Z,12Z)) (MNXM1094224; biggM:tag182n6205n3183n6)

The same reaction in each source database:
- BiGG: 1-20:5(5Z,8Z,11Z,14Z,17Z)-2-lysophosphatidylethanolamine + Triacylglycerol (18:2(9Z,12Z)/20:5(5Z,8Z,11Z,14Z,17Z)/18:3(6Z,9Z,12Z)) = 1,2-Diacyl-sn-glycerol(18:2(9Z,12Z)/20:5(5Z,8Z,11Z,14Z,17Z)) + Phosphatidylethanolamine(20:5(5Z,8Z,11Z,14Z,17Z)/18:3(6Z,9Z,12Z))

Names: Phospholipid: diacylglycerol acyltransferase (18:2(9Z,12Z)/20:5(5Z,8Z,11Z,14Z,17Z)/18:3(6Z,9Z,12Z))

Source identifiers: BiGG PLDAGAT_LNA_EPA_GLNA_PE_15_c
MetaNetX MNXR161545
